Contraceptives, Oral, Combined
Homo sapiens, Comparative Toxicogenomics Database, MeSH D003277

Contraceptives, Oral, Combined results in increased expression of protein:
- F2 (PMID 4688259)
- PLG (PMID 754993)
- SHBG (PMID 16409223)

Contraceptives, Oral, Combined results in decreased expression of protein:
- SERPINC1 (PMID 4688259)

Interactions in context:
- [LHRH, Ala(6)-Gly(10)-ethylamide- co-treated with Contraceptives, Oral, Combined] results in decreased expression of FSHB protein (PMID 11228061)
- [LHRH, Ala(6)-Gly(10)-ethylamide- co-treated with Contraceptives, Oral, Combined] results in decreased expression of LHB protein (PMID 11228061)
